Organism: Homo sapiens
Source: Phospho.ELM

Substrates and sites (1):
- RUFY1 (RUN and FYVE domain containing 1): Y389; Y400

Kinase or kinase group: BMX (BMX non-receptor tyrosine kinase)
